MMP24 (Homo sapiens): relations recorded in Comparative Toxicogenomics Database
Pathway Commons computed the links between genes from records about chemicals. Many just mean that two genes share a chemical or a treatment in the cited papers.

MMP24 has its state changed by ABCB1 [PMID 25728017, 28903495]; ALAD [PMID 16341691, 19515364, 20510440, 28903495, 30025905, 30081045]; ALDH2 [PMID 28212632, 28903495]; BACH1 [PMID 28903495, 36096218]; GCLM [PMID 25728017, 28903495]; GSTT1 [PMID 25728017, 28903495]; HECTD4 [PMID 28212632, 28903495]; MT2A [PMID 22005883, 28903495]; MYL2 [PMID 28212632, 28903495]; SLC11A2 [PMID 25483413, 28903495]; SLC4A7 [PMID 17687451, 28903495]; STIM1 [PMID 24953315, 28903495]; TRPC1 [PMID 24953315, 28903495]; VDR [PMID 19515364, 20692022, 23433214, 28903495].
MMP24 is affected by Selenium [PMID 17390030, 19244175]; Vitamin E [PMID 19244175]; benzene [PMID 19162166]; benzo[a]pyrene [PMID 30157460]; cisplatin [PMID 27392435, 27594783]; cobalt dichloride [PMID 19376846, 24386269]; doxorubicin [PMID 29803840]; folic acid [PMID 21867686]; lead(0) [PMID 28903495, 31636367]; nickel sulfate [PMID 22714537]; sodium arsenite [PMID 22714537, 29301061, 34032870]; sunitinib [PMID 31533062]; urethane [PMID 28818685].